Reactions of EC class 3.1.26 outside named pathways (BKMS-react)

1. bis(p-nitrophenyl)phosphate + H2O = p-nitrophenol + p-nitrophenylphosphate
   enzyme: tRNase Z (EC 3.1.26.11)
   note: natural substrates
   ids: MetaCyc RXN0-1261; SABIO-RK 6769; BRENDA BS165380
2. RNA = 5'-phosphomononucleotides
   enzyme: Physarum polycephalum ribonuclease (EC 3.1.26.1)
   note: natural substrates, nucleotide
   ids: MetaCyc RXN0-4223; BRENDA BS371149
3. ss RNA + H2O = 5'-phosphomononucleotides
   enzyme: Physarum polycephalum ribonuclease (EC 3.1.26.1)
   note: natural substrates, nucleotide
   ids: MetaCyc 3.1.26.1-RXN; BRENDA BS92974
4. 5S rRNA precursor + H2O = mature 5S rRNA + oligonucleotides
   enzyme: ribonuclease M5 (EC 3.1.26.8)
   note: natural substrates, generic, polymer, nucleotide
   ids: MetaCyc 3.1.26.8-RXN; BRENDA BS93123
5. mRNA + H2O = mRNA fragment
   enzyme: ribonuclease IX (EC 3.1.26.10);  (EC 3.1.26)
   note: natural substrates, nucleotide, protein
   ids: MetaCyc 3.1.26.10-RXN,RXN0-5509
6. tRNA precursor + H2O = mature tRNA + single-stranded oligoribonucleotide
   enzyme: tRNase Z (EC 3.1.26.11)
   note: natural substrates, generic, polymer, nucleotide
   ids: MetaCyc 3.1.26.11-RXN
7. RNase E degradation substrate mRNA + H2O = mRNA fragment
   enzyme: ribonuclease E (EC 3.1.26.12)
   note: natural substrates, nucleotide, protein
   ids: MetaCyc 3.1.26.12-RXN
8. 2-O-methylated RNA + H2O = 2-O-methylated ribonucleoside 5'-monophosphate
   enzyme: ribonuclease alpha (EC 3.1.26.2)
   note: natural substrates, nucleotide
   ids: MetaCyc 3.1.26.2-RXN
9. RNase III mRNA processing substrate + H2O = RNase III processing product mRNA + mRNA fragment
   enzyme: ribonuclease III (EC 3.1.26.3)
   note: natural substrates, generic, nucleotide, protein
   ids: MetaCyc 3.1.26.3-RXN
10. RNA-DNA hybrid + H2O = DNA + nucleoside 5'-monophosphate
   enzyme: ribonuclease H (EC 3.1.26.4)
   note: natural substrates, nucleotide
   ids: MetaCyc 3.1.26.4-RXN
11. poly(A) tail + H2O = double-stranded oligonucleotide
   enzyme: ribonuclease IV (EC 3.1.26.6)
   note: natural substrates, generic, polymer, nucleotide
   ids: MetaCyc 3.1.26.6-RXN
12. tRNA precursor + H2O = tRNA + ribonucleotide
   enzyme: ribonuclease P4 (EC 3.1.26.7)
   note: natural substrates, nucleotide
   ids: MetaCyc 3.1.26.7-RXN
13. poly (U) tail + H2O = double-stranded oligonucleotide
   enzyme: ribonuclease [poly-(U)-specific] (EC 3.1.26.9)
   note: natural substrates, generic, polymer, nucleotide
   ids: MetaCyc 3.1.26.9-RXN
14. RNA-DNA hybrid + H2O = ribonucleate + DNA
   enzyme: retroviral ribonuclease H (EC 3.1.26.13)
   note: natural substrates, nucleotide
   ids: MetaCyc RXN-11143
15. RNase E mRNA processing substrate + H2O = RNase E processing product mRNA + mRNA fragment
   enzyme: ribonuclease E (EC 3.1.26.12)
   note: natural substrates, generic, nucleotide, protein
   ids: MetaCyc RXN0-6521
16. 9S rRNA + H2O = 5S rRNA + rRNA fragment
   enzyme: ribonuclease E (EC 3.1.26.12)
   note: natural substrates, nucleotide, protein
   ids: MetaCyc RXN0-6522
17. RNase G degradation substrate mRNA + H2O = mRNA fragment
   enzyme: ribonuclease E (EC 3.1.26.12)
   note: natural substrates, nucleotide, protein
   ids: MetaCyc RXN0-6523
18. YhaV endonuclease degradation substrate mRNA + H2O = mRNA fragment
   enzyme: Physarum polycephalum ribonuclease (EC 3.1.26.1)
   note: natural substrates, nucleotide, protein
   ids: MetaCyc RXN0-6528
19. YhaV endonuclease degradation substrate rRNA + H2O = rRNA fragment
   enzyme: Physarum polycephalum ribonuclease (EC 3.1.26.1)
   note: natural substrates, nucleotide, protein
   ids: MetaCyc RXN0-6529
20. tRNA precursor + H2O = tRNA + 5'-terminal oligonucleotide
   enzyme: ribonuclease P4 (EC 3.1.26.7)
   note: natural substrates, generic, nucleotide, protein
   ids: BRENDA BS93122
21. RNA + H2O = oligonucleotides
   enzyme: ribonuclease IV (EC 3.1.26.6)
   note: natural substrates, generic, nucleotide
   ids: BRENDA BS369731
22. tRNA precursor + H2O = mature tRNA + 5'-oligonucleotide
   enzyme: ribonuclease P (EC 3.1.26.5)
   note: natural substrates, generic, nucleotide
   ids: BRENDA BS371200
23. tRNA precursor + H2O = mature tRNA + 5'-terminal oligonucleotide
   enzyme: ribonuclease P (EC 3.1.26.5)
   note: natural substrates, generic, nucleotide, protein
   ids: BRENDA BS371201
24. pre-tRNA + H2O = tRNA
   enzyme: ribonuclease P (EC 3.1.26.5)
   note: natural substrates, generic, nucleotide
   ids: BRENDA BS390294
25. pre-tRNA + H2O = tRNA + 5'-oligoribonucleotide
   enzyme: ribonuclease P (EC 3.1.26.5)
   note: natural substrates, generic, nucleotide
   ids: BRENDA BS369730
26. pre-tRNA + H2O = tRNA + pre-part nucleotides
   enzyme: ribonuclease P4 (EC 3.1.26.7)
   note: natural substrates, generic, nucleotide
   ids: BRENDA BS371121
27. pre-tRNA + H2O = mature tRNA + 5'-terminal oligonucleotide
   enzyme: ribonuclease P (EC 3.1.26.5)
   note: natural substrates, generic, nucleotide, protein
   ids: BRENDA BS371120
28. RNA-DNA*DNA hybrid + H2O = DNA*DNA + 5'-phosphomononucleotides
   enzyme: ribonuclease H (EC 3.1.26.4)
   note: natural substrates, generic, nucleotide
   ids: BRENDA BS371148
29. double-stranded RNA + H2O = 5'-phosphooligonucleotides
   enzyme: ribonuclease III (EC 3.1.26.3)
   note: natural substrates, generic, nucleotide
   ids: BRENDA BS93101
30. DNA-RNA hybrid + H2O = ssDNA + 5'-phosphomonoester oligonucleotides
   enzyme: ribonuclease H (EC 3.1.26.4)
   note: natural substrates, generic, nucleotide
   ids: BRENDA BS390207
31. DNA-RNA hybrid + H2O = DNA + 5'-phosphonucleotides
   enzyme: ribonuclease H (EC 3.1.26.4)
   note: natural substrates, generic, nucleotide
   ids: BRENDA BS390205
32. pre-tRNAHis + H2O = tRNAHis + 3'-leader of tRNA
   enzyme: ribonuclease E (EC 3.1.26.12)
   note: natural substrates, generic, nucleotide
   ids: BRENDA BS415727
33. pre-5S rRNA + H2O = mature 5S rRNA
   enzyme: ribonuclease III (EC 3.1.26.3)
   note: natural substrates, generic, nucleotide
   ids: BRENDA BS371115
34. dsRNA + H2O = mature RNA
   enzyme: ribonuclease III (EC 3.1.26.3)
   note: natural substrates, generic, nucleotide
   ids: BRENDA BS370943
35. dsRNA + H2O = processed RNA
   enzyme: ribonuclease III (EC 3.1.26.3)
   note: natural substrates, generic, nucleotide
   ids: BRENDA BS370944
36. pre-rRNA + H2O = mature rRNA
   enzyme: ribonuclease III (EC 3.1.26.3); ribonuclease P (EC 3.1.26.5)
   note: natural substrates, generic, nucleotide
   ids: BRENDA BS371117
37. DNA-RNA hybrid duplex + H2O = oligonucleotides terminated with 5'-phosphate and 3'-hydroxyl moiety
   enzyme: ribonuclease H (EC 3.1.26.4)
   note: natural substrates, generic, nucleotide
   ids: BRENDA BS92983
38. RNA-DNA hybrid + H2O = ribonucleotide 5'-phosphomonoester
   enzyme: ribonuclease H (EC 3.1.26.4)
   note: natural substrates, generic, nucleotide
   ids: BRENDA BS93109
39. 25S pre-rRNA + H2O = 25S rRNA
   enzyme: ribonuclease III (EC 3.1.26.3)
   note: natural substrates, generic, nucleotide
   ids: BRENDA BS370787
40. 4.55 rRNA precursor + H2O = mature 4.55 rRNA + 5'-oligonucleotide
   enzyme: ribonuclease P (EC 3.1.26.5)
   note: natural substrates, generic, nucleotide
   ids: BRENDA BS370807
41. 4.5S RNA precursor + H2O = mature 4.5S RNA + 5'-oligonucleotide
   enzyme: ribonuclease P (EC 3.1.26.5)
   note: natural substrates, generic, nucleotide
   ids: BRENDA BS370808
42. 5S precursor rRNA + H2O = mature 5S rRNA
   enzyme: ribonuclease M5 (EC 3.1.26.8)
   note: natural substrates, generic, nucleotide
   ids: BRENDA BS370828
43. pre-16S rRNA + H2O = mature 16S rRNA
   enzyme: ribonuclease III (EC 3.1.26.3)
   note: natural substrates, generic, nucleotide
   ids: BRENDA BS371113
44. pre-23S rRNA + H2O = mature 23S rRNA
   enzyme: ribonuclease III (EC 3.1.26.3)
   note: natural substrates, generic, nucleotide
   ids: BRENDA BS371114
45. pre-mRNA + H2O = mature mRNA
   enzyme: ribonuclease III (EC 3.1.26.3)
   note: natural substrates, generic, nucleotide
   ids: BRENDA BS371116
46. tmRNA precursor + H2O = mature tmRNA + 5'-oligonucleotide
   enzyme: ribonuclease P (EC 3.1.26.5)
   note: natural substrates, generic, nucleotide
   ids: BRENDA BS371190
47. ds-rRNA + H2O = mature ds-rRNA
   enzyme: ribonuclease III (EC 3.1.26.3)
   note: natural substrates, generic, nucleotide
   ids: BRENDA BS370940
48. pre-snoRNA + H2O = mature snoRNA
   enzyme: ribonuclease III (EC 3.1.26.3)
   note: natural substrates, generic
   ids: BRENDA BS371118
49. pre-snRNA + H2O = mature snRNA
   enzyme: ribonuclease III (EC 3.1.26.3)
   note: natural substrates, generic
   ids: BRENDA BS371119
50. immature 16S rRNA + H2O = mature 16S rRNA
   enzyme: ribonuclease E (EC 3.1.26.12)
   note: natural substrates, generic, nucleotide
   ids: BRENDA BS383207
51. precursor tRNA + H2O = 77- and 35-RNA fragments
   enzyme: ribonuclease P (EC 3.1.26.5)
   note: natural substrates, generic, nucleotide, protein
   ids: BRENDA BS390295
52. pre-tRNAPro + H2O = tRNAPro + 3'-leader of tRNA
   enzyme: ribonuclease E (EC 3.1.26.12)
   note: natural substrates, generic, nucleotide
   ids: BRENDA BS415728
53. pre-tRNACys + H2O = tRNACys + 3'-leader of tRNA
   enzyme: ribonuclease E (EC 3.1.26.12)
   note: natural substrates, generic, nucleotide
   ids: BRENDA BS415726